Pathway figure: ERK1/2 and p38 MAPKs Are Complementarily Involved in Estradiol 17ß-d-Glucuronide-Induced Cholestasis: Crosstalk with cPKC and PI3K
Paper: ERK1/2 and p38 MAPKs Are Complementarily Involved in Estradiol 17ß-d-Glucuronide-Induced Cholestasis: Crosstalk with cPKC and PI3K. Andrea C. Boaglio, et al. PLoS One. 2012;7(11):e49255. PMC3498151, F7
Possible Homo sapiens genes, matched automatically to the figure's text: AIMP2, MAPK1, MAPK3, MAPK11, MAPK12, MAPK13, MAPK14, MAPK8, MAPK9, MAPK10, CRK, GRAP2, AHSA1, POLDIP2, ABCC2, KLHL1, SYCE1L, ABCB11, PIK3CA, PIK3CB, PIK3CD, PIK3CG, PIK3R3, PIK3R4, PIK3R5, PIK3R6, PIK3R1, PIK3R2, AKT1, AKT2, AKT3, EPHB2

Caption: p38, acting downstream of cPKC, triggers endocytic internalization of the apical carriers presumably towards apical early endosomes (AEE), the first intracellular endosomal compartment receiving internalized proteins from the apical membrane, in a microtubule-independent manner (solid arrow). These transporters traffic to, and accumulate into, apical recycling endosomes (ARE), from where they can be retargeted to the apical membrane during the recovery of the cholestatic process, in a microtubule-dependent manner (dashed arrows). Activation of the PI3K/Akt/ERK1/2 signalling pathway halts this latter process, thus explaining the increased colocalization of Bsep/Mrp2 with Rab11a, an ARE marker. This prolongs the cholestatic effect of E217G by impeding the fast, spontaneous retargeting of intracellular transporters that would lead to a rapid recovery from the cholestatic injury.
